A schematic presentation of the role of Wnt signaling and TCF7L2 in hepatic gluconeogenesis
The Wnt signaling pathway effector TCF7L2 is upregulated by insulin and represses hepatic gluconeogenesis. Wilfred Ip, et al. Am J Physiol Endocrinol Metab. 2012 Nov 1;303(9):E1166-E1176. PMC3492858, F8

A schematic presentation of the role of Wnt signaling and TCF7L2 in hepatic gluconeogenesis. Feeding upregulates plasma insulin levels, which leads to β-cat Ser675 phosphorylation and TCF7L2 expression. A: increased levels of TCF7L2 may repress gluconeogenesis via competing with forkhead box O (FoxO) for β-cat. B: in addition, cat/TCF7L2, as the effector of the Wnt signaling pathway, may possess an intrinsic repressive effect on gluconeogenesis. P, Ser675 phosphorylation.

Text mining of the figure suggests these Homo sapiens genes: PCK2, FOXO3, FOXO1, FOXO6, TCF7L2, FOXO4
